Reactions and enzymes of one metabolic pathway
1. prephenate = phenylpyruvate + H2O + CO2
   enzyme: prephenate dehydratase (EC 4.2.1.51) [Saccharomyces cerevisiae S288C PHA2; Escherichia coli K-12 pheA; Arabidopsis thaliana ADT1, ADT2, ADT6; Bacillus subtilis subsp. subtilis str. 168 pheA]; arogenate dehydratase (EC 4.2.1.91) [Arabidopsis thaliana ADT1, ADT2, ADT3, ADT4, ADT5, ADT6]
   note: natural substrates
   ids: KEGG R01373; MetaCyc PREPHENATEDEHYDRAT-RXN; SABIO-RK 1575; BRENDA BR3398
2. phenylpyruvate + L-tyrosine = phenylalanine + 3-(4-hydroxyphenyl)-2-oxopropanoate
   enzyme: tryptophan-phenylpyruvate transaminase (EC 2.6.1.28); tyrosine transaminase (EC 2.6.1.5) [Homo sapiens TAT; Mus musculus Tat; Arabidopsis thaliana ISS1, TAT]; aromatic-amino-acid transaminase (EC 2.6.1.57) [Saccharomyces cerevisiae S288C ARO8, ARO9; Escherichia coli K-12 tyrB]; glutamine-phenylpyruvate transaminase (EC 2.6.1.64) [Homo sapiens KYAT1; Mus musculus Kyat1]; aspartate-phenylpyruvate transaminase (EC 2.6.1.70)
   note: natural substrates
   ids: MetaCyc RXN-15200; BRENDA BS356435
Gene names in square brackets are Swiss-Prot proteins with that EC number.

Pathway: L-phenylalanine biosynthesis III (cytosolic, plants) (MetaCyc pathway; reactions matched in BKMS-react)